(+/-)-5-[(tert-Butylamino)-2'-hydroxypropoxy]-3,4-dihydro-1(2H)-naphthalenone
KEGG compound C04883
Also called: (+/-)-Bunolol

Properties:
  Formula: C17H25NO3
  Exact mass: 291.1834
  Mol weight: 291.38

Reactions:
  (+/-)-5-[(tert-Butylamino)-2'-hydroxypropoxy]-1,2,3,4-tetrahydro-1-naphthol + NADP+ <=> (+/-)-5-[(tert-Butylamino)-2'-hydroxypropoxy]-3,4-dihydro-1(2H)-naphthalenone + NADPH + H+ (R04623, EC 1.1.1.160)

Cross-references:
  PubChem: 7435
  ChEBI: 29110
  NIKKAJI: J244.590E
